11 reactions in ModelSEED biochemistry, ordered through shared intermediates.

1. (R)-Mevalonate:NADP+ oxidoreductase (CoA acylating) (rxn01501): 2 NADP + CoA + Mevalonic acid <=> 2 NADPH + 2 H+ + HMG-CoA. EC 1.1.1.34; dG'0 3.8 +/- 0.6 kcal/mol (eQuilibrator)
2. ATP:(R)-mevalonate 5-phosphotransferase (rxn01607): ATP + Mevalonic acid <=> ADP + H+ + 5-phosphomevalonate. EC 2.7.1.36; dG'0 -2.5 +/- 0.5 kcal/mol (eQuilibrator)
3. ATP:(R)-5-phosphomevalonate phosphotransferase (rxn02322): ATP + H+ + 5-phosphomevalonate <=> ADP + 5-diphosphomevalonate. EC 2.7.4.2; dG'0 -0.2 +/- 0.2 kcal/mol (openTECR)
4. ATP:(R)-5-diphosphomevalonate carboxy-lyase (adding ATP; isopentenyl-diphosphate-forming) (rxn00829): ATP + 5-diphosphomevalonate => ADP + Phosphate + CO2 + H+ + Isopentenyldiphosphate. EC 4.1.1.33
5. Isopentenyl-diphosphate delta3-delta2-isomerase (rxn00830): Isopentenyldiphosphate <=> DMAPP. EC 5.3.3.2; dG'0 -1.2 +/- 0.0 kcal/mol (openTECR)
6. GPPSYN-RXN (rxn01213): Isopentenyldiphosphate + DMAPP => PPi + Geranyldiphosphate. EC 2.5.1.1
7. Geranyl-diphosphate:isopentenyl-diphosphate geranyltrans-transferase (rxn01466): Isopentenyldiphosphate + Geranyldiphosphate => PPi + Farnesyldiphosphate. EC 2.5.1.10
8. trans,trans-Farnesyl-diphosphate:isopentenyl-diphosphate farnesyltranstransferase (rxn01486): Isopentenyldiphosphate + Farnesyldiphosphate => PPi + Geranylgeranyl diphosphate. EC 2.5.1.29
9. unnamed reaction (rxn43338): CoA => 2 Acetyl-CoA
10. Acetyl-CoA:acetyl-CoA C-acetyltransferase (rxn00178): 2 Acetyl-CoA <=> CoA + Acetoacetyl-CoA. EC 2.3.1.9; dG'0 5.7 +/- 0.6 kcal/mol (openTECR)
11. acetyl-CoA:acetoacetyl-CoA C-acetyltransferase (thioester-hydrolysing, carboxymethyl-forming) (rxn01454): H2O + Acetyl-CoA + Acetoacetyl-CoA => CoA + H+ + HMG-CoA. EC 2.3.3.10, 4.1.3.5; dG'0 -6.2 +/- 0.6 kcal/mol (eQuilibrator)

These steps belong to the MetaCyc pathway superpathway of geranylgeranyldiphosphate biosynthesis I (via mevalonate).
Classes: Geranylgeranyl Diphosphate Biosynthesis; Polyprenyl Biosynthesis; Diterpenoid Biosynthesis; Cofactor, Prosthetic Group, Electron Carrier, and Vitamin Biosynthesis; Terpenoid Biosynthesis; Secondary Metabolite Biosynthesis
Contained in: Methanobacterium thermoautotrophicum biosynthetic metabolism
Contains: geranyl diphosphate biosynthesis; geranylgeranyl diphosphate biosynthesis; mevalonate pathway I; trans, trans-farnesyl diphosphate biosynthesis